Pathway figure: Functions of NOD2 during mycobacterial infection
Paper: Nucleotide‐Binding Oligomerization Domain 2 in Signaling, Immunity, and Mycobacterial Infection. Yi Wang, et al. Immun Inflamm Dis. 2025 Sep;13(9). PMC12477335, F3
Automatic matches of the figure's words to Homo sapiens gene names (unchecked): NOD2, TLR4, TLR2, IRF5, IL32, TNF
Automatic matches of the figure's words to Mus musculus gene names (unchecked): Nod2, Tlr2, Irf5, Il1, Ifna, Tnf

Caption: Functions of NOD2 during mycobacterial infection. (1) Macrophages/monocytes phagocytose mycobacteria, which are digested into MDP following the fusion of phagosomes and lysosomes. NOD2 recognizes MDP and produces effectors (TNF, IL‐1β, IL‐6, IL‐12, IL‐32, type I IFNs, and NO) via the RIP2–NF‐κB/MAPK/IRF5 pathway. MDP‐dependent IL‐32 induces the rapid differentiation of monocytes into DCs. (2) NOD2‐dependent autophagy reduces the survival of hidden mycobacteria in MSCs. (3) The NOD2 and TLR4 signaling pathways enhance T‐cell initiation in DCs. (4) BCG vaccines enhances cellular bactericidal efficacy through NOD2‐trained immunity
